Left side:
- N-(9Z-octadecenoyl)-(2S)-hydroxyglycine [N-(9Z-octadecenoyl)-(2S)-hydroxyglycinate]: CHEBI:142696; formula C20H36NO4, charge -1; SMILES CCCCCCCC/C=C\CCCCCCCC(=O)N[C@@H](O)C(=O)[O-]
Right side:
- (9Z)-octadecenamide [oleamide]: CHEBI:116314; formula C18H35NO, charge 0; SMILES CCCCCCCC/C=C\CCCCCCCC(N)=O
- glyoxylate: CHEBI:36655; formula C2HO3, charge -1; SMILES O=CC(=O)[O-]
Reaction SMILES (left to right): CCCCCCCC/C=C\CCCCCCCC(=O)N[C@@H](O)C(=O)[O-]>>CCCCCCCC/C=C\CCCCCCCC(N)=O.[H]C(=O)C(=O)[O-]
Status: approved, chemically balanced.

Enzymes curated in Swiss-Prot (4 proteins, 4 organisms):
- Rattus norvegicus (Rat): Pam, Peptidylglycine alpha-amidating monooxygenase (P14925; experimental; PMID:10079066)
- Bos taurus (Bovine): PAM, Peptidyl-glycine alpha-amidating monooxygenase (P10731; by similarity)
- Homo sapiens (Human): PAM, Peptidyl-glycine alpha-amidating monooxygenase (P19021; by similarity)
- Mus musculus (Mouse): Pam, Peptidyl-glycine alpha-amidating monooxygenase (P97467; by similarity)

Literature: PMID:10079066

These participants make up RHEA:58636: N-(9Z-octadecenoyl)-(2S)-hydroxyglycine = (9Z)-octadecenamide + glyoxylate
